Defective DPAGT1 causes CDG-1j, CMSTA2

Organism: Homo sapiens
Source: Reactome R-HSA-4549356

Part of: Diseases associated with N-glycosylation of proteins

UDP-N-acetylglucosamine--dolichyl-phosphate N-acetylglucosaminephosphotransferase (DPAGT1) catalyses the initial committed step in the biosynthesis of dolichyl pyrophosphate-oligosaccharides. Defects in DPAGT1 cause congenital disorder of glycosylation 1j (DPAGT1-CDG, previously known as CDG-1j; MIM:608093), a multisystem disorder characterised by under-glycosylated serum glycoproteins (Wu et al. 2003, Timal et al. 2012). Congenital disorders of glycosylation result in a wide variety of clinical features, such as defects in the nervous system development, psychomotor retardation, dysmorphic features, hypotonia, coagulation disorders, and immunodeficiency. Defects in DPAGT1 can also cause myasthenic syndrome, congenital, with tubular aggregates, 2 (CMSTA2; MIM:614750), characterised by muscle weakness of mainly the proximal limb muscles, with tubular aggregates present on muscle biopsy. Sufferers find walking difficult and fall frequently. Younger sufferers show hypotonia and poor head control. A disorder of neuromuscular transmission is detected on electromyography (Belaya et al. 2012, Finlayson et al. 2013).
Evidence (PubMed): 23447650, 22742743, 12872255, 22492991

Steps:

1. Defective DPAGT1 does not transfer GlcNAc to DOLP
In the first committed step of N-glycan precursor (LLO) synthesis, UDP-N-acetylglucosamine--dolichyl-phosphate N-acetylglucosaminephosphotransferase (DPAGT1) normally catalyses the transfer of N-acetylglucosamine (GlcNAc), via an alpha-1,3 linkage, to a molecule of dolichyl phosphate (DOLP). Defects in DPAGT1 can cause congenital disorder of glycosylation, type 1j (DPAGT1-CDG, previously called CDG1j; MIM:608093), a multisystem disorder characterised by under-glycosylated serum glycoproteins. Clinical features include defective nervous system development, psychomotor retardation, coagulation diorders and immunodeficiency. Mutations causing DPAGT1-CDG include Y170C, I69N and a G-A transition in intron 1 (not shown here) which results in degradation of the mutant mRNA (Wu et al. 2003, Timal et al. 2012). Defects in DPAGT1 can also cause myasthenic syndrome, congenital, with tubular aggregates, 2 (CMSTA2; MIM:614750 a syndrome that arises from impaired neuromuscular transmission and characterised by muscle weakness, especially of the limb-girdle. Mutations causing CMSTA2 include V117I, M108I, L120M, T234Hfs*116 and V264G (Belaya et al. 2012).
Failed reaction: it does not take place, and no products form. Normal inputs: UDP-GlcNAc [cytosol] + DOLP [cytoplasmic side of endoplasmic reticulum membrane]
Defective catalyst: DPAGT1 mutants [endoplasmic reticulum membrane], lacking its normal UDP-N-acetylglucosamine-dolichyl-phosphate N-acetylglucosaminephosphotransferase activity (EC 2.7.8.15)
Where:
  UDP-GlcNAc = UDP-N-acetyl-alpha-D-glucosamine(2-)
  DOLP = dolichyl phosphate(2-)
  DPAGT1 mutants = any of DPAGT1 I65N, DPAGT1 L120M, DPAGT1 M108I, DPAGT1 T234Hfs*116, DPAGT1 V117I, DPAGT1 V264G, DPAGT1 Y170C
  DPAGT1 T234Hfs*116: with Replacement of residues 234 to 348 by HHFGIALPQLVPITGVCGRYLLLLCWHDLCRGGHLGTLQQDHATILHAPGVQLPLLTASAPAYHPLPSPPHTQTQYQDRQTGDELFQVQDQEPLFLGHLYFKGGREPPAGDSTPE
Evidence (PubMed): 22742743, 12872255, 22492991

Genes (1): DPAGT1